# ULK3
Organism: Homo sapiens
Identifier: Q6PHR2
Protein name: Serine/threonine-protein kinase ULK3

Regulation collected from pathway and interaction resources:
ULK3 (Serine/threonine-protein kinase ULK3) activates ULK3 [PhosphoSite, SIGNOR, dbPTM, iPTMnet; PMID 20643644]
Signalling regulators without a cited paper, each inhibits ULK3: MTOR [Wang]
ESR1 (Estrogen receptor) regulates transcription of ULK3 [HTRIdb; PMID 18414489]
Small molecules without a cited paper, each acts on ULK3: 5291 [CancerDrugsDB]
Phosphorylation at Ser300 by ULK3 [PhosphoSite, SIGNOR; PMID 20643644]
Phosphorylation at Ser350 by ULK3 [PhosphoSite, SIGNOR; PMID 20643644]
Phosphorylation at Ser384 by ULK3 [PhosphoSite, SIGNOR; PMID 20643644]
Phosphorylation at Ser464 by ULK3 [PhosphoSite, SIGNOR; PMID 20643644]
Binding partners, no direction known: CDC37 [HINT, Lit-BM-17; PMID 32707033, 25036637, 26186194]; FKBP5 [HINT, IntAct; PMID 32707033, 33961781]

Intercellular roles and location: intracellular, receptor